Olfr961 (MGI:MGI:3030795)
GO-CAM causal activity model. Organism: Mus musculus.

Annotated activities:
- Or10d4c acts causally upstream of or within sensory perception of smell [PMID 14611657]
- Or10d4c acts causally upstream of or within G protein-coupled receptor signaling pathway [PMID 14611657]
- Or10d4c has olfactory receptor activity [PMID 25411495]
Other statements:
- Or10d4c (located in membrane) [PMID 14611657]